MNXR160185: reaction in the MetaNetX namespace

Reaction: 3-oxo-palmitoyl-[acp] + NADH = (3R)-3hydroxypalmitoyl-[acp] + NAD(+)
Not balanced or not checked.
Compounds:
- 3-oxo-palmitoyl-[acp] (MNXM1093449; biggM:o3xopalmacp)
- NADH (MNXM10; chebi:57945), C21H27N7O14P2, charge -2, SMILES NC(=O)C1=CN([C@@H]2O[C@H](COP(=O)([O-])OP(=O)([O-])OC[C@H]3O[C@@H](N4C=NC5=C4N=CN=C5N)[C@H](O)[C@@H]3O)[C@@H](O)[C@H]2O)C=CC1
- (3R)-3hydroxypalmitoyl-[acp] (MNXM1093504; biggM:p3almacp)
- NAD(+) (MNXM8; chebi:57540), C21H26N7O14P2, charge -1, SMILES NC(=O)C1=CC=C[N+]([C@@H]2O[C@H](COP(=O)([O-])OP(=O)([O-])OC[C@H]3O[C@@H](N4C=NC5=C4N=CN=C5N)[C@H](O)[C@@H]3O)[C@@H](O)[C@H]2O)=C1

The same reaction in each source database:
- BiGG OPALM2: Nicotinamide adenine dinucleotide + (3R)-3hydroxypalmitoyl-[acp] = H+ + Nicotinamide adenine dinucleotide - reduced + 3-oxo-palmitoyl-[acp]
